Pyridoxal 5'-phosphate biosynthesis in Methanococcus maripaludis (strain C6 / ATCC BAA-1332)

Class: Cofactor biosynthesis

Member: Pyridoxal 5'-phosphate synthase subunit PdxS, gene pdxS (MmarC6_0844), UniProt A9A8I8, EC 4.3.3.6
  aldehydo-D-ribose 5-phosphate + D-glyceraldehyde 3-phosphate + L-glutamine = pyridoxal 5'-phosphate + L-glutamate + phosphate + 3 H2O + H(+) [RHEA:31507]
  Evidence for the pathway: by sequence model
Member: Pyridoxal 5'-phosphate synthase subunit PdxT, gene pdxT (MmarC6_1017), UniProt A9A909, EC 4.3.3.6, 3.5.1.2
  aldehydo-D-ribose 5-phosphate + D-glyceraldehyde 3-phosphate + L-glutamine = pyridoxal 5'-phosphate + L-glutamate + phosphate + 3 H2O + H(+) [RHEA:31507]
  L-glutamine + H2O = L-glutamate + NH4(+) [RHEA:15889]
  Function: Catalyzes the hydrolysis of glutamine to glutamate and ammonia as part of the biosynthesis of pyridoxal 5'-phosphate. The resulting ammonia molecule is channeled to the active site of PdxS.
  Evidence for the pathway: by sequence model
